NtrC regulon
Methylotenera mobilis JLW8, RegPrecise 3

Biological process: Nitrogen assimilation
Effector: Phosphorylated NtrB, signal histidine kinase
Regulator family: Fis
Regulator locus tag: Mmol_2141
Regulog: NtrC - Various betaproteobacteria
Regulator type: Transcription factor
Regulation mode: activator (repressor)
Size: 13 genes in 5 operons
Method: comparative genomics reconstruction; positions are relative to the first gene's start codon

Regulated operons:
- CHP02001-glnK-amtB. Site: CGCCCTTTAATAGTGCA at -288 (score 4.7). Genes: CHP02001 (Mmol_2289): Conserved hypothetical protein CHP02001; glnK (Mmol_2290): Nitrogen regulatory protein P-II; amtB (Mmol_2291): Ammonium transporter.
- amtB2. Sites: TGCACATATTTAGTGCA at -152 (score 5.1); TGCACAATGTTAGTGCA at -122 (score 5.1). Genes: amtB2 (Mmol_1494): Ammonium transporter.
- nasD-narK-pkn-nasE-nasA. Site: TGCACCAAAGTAGTAAA at -219 (score 4.3). Genes: nasD (Mmol_1652): Nitrite reductase, large subunit (EC 1.7.1.4); narK (Mmol_1651): Nitrate/nitrite transporter; pkn (Mmol_1650): Probable serine/threonine-protein kinase SCO3848; nasE (Mmol_1649): Nitrite reductase, small subunit (EC 1.7.1.4); nasA (Mmol_1648): Assimilatory nitrate reductase, large subunit (EC:1.7.99.4).
- ntrB-ntrC. Sites: TGCACCTAAATGGTGCA at -268 (score 5.7); AGCACTATTATGGTTCA at -9 (score 4.9). Genes: ntrB (Mmol_2140): Nitrogen regulation protein NR(II) (EC 2.7.3.-); ntrC (Mmol_2141): Nitrogen regulation protein NR(I), Fis family.
- glnA-ntrZ. Sites: TGCACCAAAAATGTGCA at -183 (score 5.3); TGCATTGTATTGGTGCA at -153 (score 5). Genes: glnA (Mmol_2138): Glutamine synthetase type I (EC 6.3.1.2); ntrZ (Mmol_2139): Conserved hypothetical signal peptide protein.
